MNXR151521: (gibberellin-44),2-oxoglutarate:oxygen oxidoreductase

Reaction: Gibberellin A20 (MNXM1364182) + CO2 (MNXM13) = gibberellin A19 (MNXM732858)
Not balanced or not checked.
Compounds:
- Gibberellin A20 (MNXM1364182; keggC:C02035), C19H24O5, charge 0, SMILES C=C1C[C@]23C[C@@]1(O)CC[C@H]2[C@@]12CCC[C@](C)(C(=O)O1)[C@H]2[C@@H]3C(=O)O
- CO2 (MNXM13; chebi:16526), CO2, charge 0, SMILES O=C=O
- gibberellin A19 (MNXM732858; chebi:58587), C20H24O6, charge -2, SMILES C=C1C[C@]23C[C@@]1(O)CC[C@H]2[C@]1(C=O)CCC[C@@](C)(C(=O)[O-])[C@H]1[C@@H]3C(=O)[O-]
EC numbers: 1.14.11.12 (gibberellin-44 dioxygenase)

The same reaction in each source database:
- ModelSEED rxn02698 ((gibberellin-44),2-oxoglutarate:oxygen oxidoreductase; R03807): Gibberellin 19 = CO2 + Gibberellin 20
